Organism: Homo sapiens
Source: CollecTRI2
Regulator class: DNA-binding transcription factor
Content: signed links from curated resources and from text mining of abstracts (ExTRI2); counts in brackets are statements of an increase or a decrease

Activated targets (7):
- BCL6 (BCL6 transcription repressor): ExTRI2; PMID 31732165
- ETS1 (ETS proto-oncogene 1, transcription factor): GOA; PMID 25352127
- ICAM1 (intercellular adhesion molecule 1): ExTRI2; PMID 15095923
- IL10 (interleukin 10): ExTRI2; PMID 35378414
- IL15 (interleukin 15): GOA; PMID 25352127
- PTP4A3 (protein tyrosine phosphatase 4A3): ExTRI2; PMID 37032358
- TBX21 (T-box transcription factor 21): ExTRI2, GOA, SIGNOR (4 up, 0 down); PMID 25352127, 29921968

Repressed targets (1):
- PTGS2 (prostaglandin-endoperoxide synthase 2): ExTRI2; PMID 35378414

Regulator: TOX2 (TOX high mobility group box family member 2)
